cellsignal wnt
Organism: Homo sapiens
Source: CellPhoneDB, functional category of intercellular communication
Parent category: ligand

Members (14):
1. WNT1, WNT11, WNT16, WNT2, WNT2B, WNT3, WNT3A, WNT4, WNT5A, WNT5B, WNT6, WNT7A, WNT7B, WNT8A